Precorrin 4 (cpd03834) in ModelSEED biochemistry

formula C44H45N4O17, charge -7, mass 901.0; SMILES CC(=O)C12N/C(=C\C3=[NH+]C(=C(CCC(=O)[O-])[C@]3(C)CC(=O)[O-])Cc3[nH]c(c(CCC(=O)[O-])c3CC(=O)[O-])CC3=NC1=C(CC(=O)[O-])[C@@]3(C)CCC(=O)[O-])[C@@H](CCC(=O)[O-])[C@]2(C)CC(=O)[O-]; InChIKey IOBDBIPWYQGVMM-VLMJWMIZSA-G

Synonyms: 3,3',3'',3'''-[(2S,3S,7S,17R)-1-acetyl-2,7,12,18-tetrakis(carboxylatomethyl)-2,7,17-trimethyl-18,19-didehydrocorrin-3,8,13,17-tetrayl]tetrapropanoate; precorrin-4; precorrin-4 octaanion

KEGG C06407; MetaCyc CPD-651; ChEBI 57769; BiGG pre4

Formed in:
- S-Adenosyl-L-methionine + Precorrin 3B <=> S-Adenosyl-homocysteine + 2 H+ + Precorrin 4 (rxn03513, EC 2.1.1.131)
Consumed in:
- S-Adenosyl-L-methionine + Precorrin 4 <=> S-Adenosyl-homocysteine + H+ + Precorrin 5 (rxn03514, EC 2.1.1.133)